Text mining of the figure suggests these Homo sapiens genes: WDTC1

Caption: Metabolic and bioenergetic alterations in DS. Upregulated pathways and metabolites are highlighted in yellow. As mitochondrial oxidative phosphorylation is suppressed in DS, cells downregulate various proteins of the electron transport chain and re-wire their energetic pathways. Glycolysis is upregulated, producing ATP and as a byproduct, lactate. Because the mitochondrial NADH consumption is inhibited, NADH does not enter the mitochondria through the malate-aspartate cycle, but, rather, it is converted back to NAD+ by lactic fermentation. As pyruvate is transformed into lactate, it does not enter the cyclic acid cycle. Similarly, lipids are also inhibited to enter the Krebs cycle and they are accumulated in the form of acyl-carnitines. As another compensatory pathway, glutamine, glutamate and other amino acids enter the Krebs cycle as 2-oxoglutarate and generate GTP, which can immediately be transformed to ATP and NADH. To oxidize the NADH, the Krebs cycle can run in reverse direction, thus producing citrate. As a result, various metabolites and enzymes involved in cyclic acid cycle are upregulated. As cells use amino acids as an alternative energy source, excess ammonia is generated (this can, in turn, be eliminated via the urea cycle)
Paper: Meta-analysis of metabolites involved in bioenergetic pathways reveals a pseudohypoxic state in Down syndrome. Laszlo Pecze, et al. Mol Med. 2020;26:102. PMC7653803, F6
Pathway figure: Metabolic and bioenergetic alterations in DS
